# Na+-transporting NADH:ubiquinone oxidoreductase subunit E
KEGG ortholog K00350
Symbol: nqrE
EC: 7.2.1.1

[Functional classification]
- KEGG Orthology (KO) > Not Included in Pathway or Brite > Unclassified: metabolism > Enzymes with EC numbers
- Enzymes > 7. Translocases > 7.2  Catalysing the translocation of inorganic cations > 7.2.1  Linked to oxidoreductase reactions > 7.2.1.1  NADH:ubiquinone reductase (Na+-transporting)

[Genes in model organisms]
- Pseudomonas aeruginosa PAO1: nqrE

[Cross-references]
- COG: COG2209
- GO: 0008137
- TC: 3.D.5.1

[References]
- Nakayama Y et al. Identification of six subunits constituting Na+-translocating NADH-quinone reductase from the marine Vibrio alginolyticus. FEBS Lett 422:240-2 (1998) PMID:9490015
